SynGO synapse annotation of Pcbp2
GO-CAM causal activity model. Organism: Rattus norvegicus.
Rationale: PSD fractions were prepared from rat forebrains and cerebellums and subjected to mass spectrometry. 13/11/2017 Pim - Protein listed as "poly(rC) binding protein" accession NP_001013241.1 - Proteins are compared as ratio's between forebrain and cerebellum abundance implying expression in both brain area's.. Experimental description: Subspecies, age or other: not specified.
Gene products: Pcbp2

Annotated activities:
1. activity of Pcbp2 [PMID 16507876]
   occurs in: postsynaptic density (part of cerebellum) [PMID 16507876]
2. activity of Pcbp2 [PMID 16507876]
   occurs in: postsynaptic density (part of forebrain) [PMID 16507876]